MNXR205010: reaction in the MetaNetX namespace

Reaction: Protoheme (MNXM1582975) [side 1] + H(+) (MNXM1) [side 1] + ADP (MNXM40333) [side 1] + phosphate (MNXM9) [side 1] = Protoheme (MNXM1582975) [side 2] + ATP (MNXM3) [side 1] + H2O (WATER) [side 1]
Mass and charge balanced. Transport between compartments.
Compounds:
- Protoheme (MNXM1582975; vmhM:pheme), C34H32FeN4O4, charge 0, SMILES C=CC1=C2/C=C3\N=C(/C=C4\N=C(/C=C5[N-]C(=C\C(=C1C)N2)/C(C=C)=C\5C)C(C)=C4CCC(=O)[O-])C(CCC(=O)O)=C3C.[Fe+2]
- H(+) (MNXM1; mnx:PROTON), H, charge 1, SMILES [H+]
- ADP (MNXM40333; chebi:456216), C10H12N5O10P2, charge -3, SMILES NC1=NC=NC2=C1N=CN2[C@@H]1O[C@H](COP(=O)([O-])OP(=O)([O-])[O-])[C@@H](O)[C@H]1O
- phosphate (MNXM9; chebi:43474), HO4P, charge -2, SMILES [H]OP(=O)([O-])[O-]
- ATP (MNXM3; chebi:30616), C10H12N5O13P3, charge -4, SMILES NC1=NC=NC2=C1N=CN2[C@@H]1O[C@H](COP(=O)([O-])OP(=O)([O-])OP(=O)([O-])[O-])[C@@H](O)[C@H]1O
- H2O (WATER; mnx:WATER), H2O, charge 0, SMILES [H]O[H]

The same reaction in each source database:
- VMH HEMEti: Water [cytosol] + ATP [cytosol] + Protoheme [extracellular] => h [cytosol] + ADP [cytosol] + hydrogenphosphate [cytosol] + Protoheme [cytosol]
- VMH HEMEtipp: Water [cytosol] + ATP [cytosol] + Protoheme [periplasm] => h [cytosol] + ADP [cytosol] + hydrogenphosphate [cytosol] + Protoheme [cytosol]
